Glutathione
Oncorhynchus mykiss, Comparative Toxicogenomics Database, MeSH D005978

Interactions in context:
- ALB protein inhibits the reaction [Copper Sulfate results in decreased abundance of Glutathione] (PMID 16327069)
- ALB protein inhibits the reaction [Mercuric Chloride results in decreased abundance of Glutathione] (PMID 16327069)
- ALB protein results in decreased abundance of Glutathione (PMID 16327069)

Effects on cell and tissue processes:
- [Carbamazepine affects glutathione metabolic process] which results in decreased abundance of Glutathione, in Brain, Subcellular Fractions (PMID 20981855)
- [Linuron affects glutathione metabolic process] which affects the abundance of Glutathione, in Liver (PMID 33380213)
- [Linuron affects glutathione metabolic process] which results in decreased abundance of Glutathione, in Gills (PMID 33380213)
- [malachite green affects glutathione metabolic process] which results in decreased abundance of Glutathione, in Microsomes, Liver (PMID 28802653)
